Pathway figure: Activation of Host Cellular Signaling and Mechanism of Enterovirus 71 Viral Proteins Associated with Hand, Foot and Mouth Disease
Paper: Activation of Host Cellular Signaling and Mechanism of Enterovirus 71 Viral Proteins Associated with Hand, Foot and Mouth Disease. Subrat Kumar Swain, et al. Viruses. 2022 Oct;14(10):2190. PMC9609926, F4
Automatic matches of the figure's words to Homo sapiens gene names (unchecked): TRAF6, FADD, MAVS, TANK, IRF3, IRF7, TLR3, IRF9, STAT2, TAB2, TYK2, TAB3

Caption: Evasion of PRRsmediated signaling pathways by EV71. By means of the non-structural proteins 2A, 2C, and 3C, EV targets the PRRs signaling pathway. 2A degrades IFNAR1 and cleaves MAVS and MDA5. RIG-1 and MAVS complex is cleavedby 3C which also inactivates TRIF. The activation of RIG-1 bymir-526a is inhibited by 3C and by promoting the expression of miR-146a.
